PPP1R12B (Homo sapiens): relations recorded in PhosphoSitePlus

PPP1R12B has its phosphorylation controlled by ROCK1 [PMID 16431080, 20736484, 22937917, 23186163, 24275569].
PPP1R12B has its state changed by ROCK1 [PMID 8662509, 9354661, 10579722, 11331307, 11942626, 16431080 and 5 more].